Pt(O,O'-acac)(gamma-acac)(DMS)
Homo sapiens, Comparative Toxicogenomics Database, MeSH C527556

Pt(O,O'-acac)(gamma-acac)(DMS) results in increased phosphorylation of protein:
- MAPK1, MAPK10, MAPK3, MAPK8, SRC (PMID 21420390)

Pt(O,O'-acac)(gamma-acac)(DMS) results in increased activity of protein:
- CASP7, CASP9, PTK2 (PMID 21420390)

Pt(O,O'-acac)(gamma-acac)(DMS) affects the localization of protein:
- BAX, RELA (PMID 21420390)

Pt(O,O'-acac)(gamma-acac)(DMS) results in increased expression of mRNA:
- BAX (PMID 21420390)

Pt(O,O'-acac)(gamma-acac)(DMS) results in increased expression of protein:
- BAX (PMID 21420390)

Pt(O,O'-acac)(gamma-acac)(DMS) results in decreased expression of mRNA:
- BCL2 (PMID 21420390)

Pt(O,O'-acac)(gamma-acac)(DMS) results in decreased expression of protein:
- BCL2 (PMID 21420390)

Pt(O,O'-acac)(gamma-acac)(DMS) results in increased degradation of protein:
- NFKBIA (PMID 21420390)

Interactions in context:
- [Pt(O,O'-acac)(gamma-acac)(DMS) results in increased activity of PRKCE protein] which results in increased expression of BAX protein (PMID 21420390)
- pyrazolanthrone inhibits the reaction [Pt(O,O'-acac)(gamma-acac)(DMS) affects the localization of BAX protein] (PMID 21420390)
- Quinazolines inhibits the reaction [Pt(O,O'-acac)(gamma-acac)(DMS) results in increased expression of BAX protein] (PMID 21420390)
- SB 203580 inhibits the reaction [Pt(O,O'-acac)(gamma-acac)(DMS) affects the localization of BAX protein] (PMID 21420390)
- [Pt(O,O'-acac)(gamma-acac)(DMS) results in increased activity of PRKCE protein] which results in decreased expression of BCL2 protein (PMID 21420390)
- pyrazolanthrone inhibits the reaction [Pt(O,O'-acac)(gamma-acac)(DMS) results in decreased expression of BCL2 protein] (PMID 21420390)
- Quinazolines inhibits the reaction [Pt(O,O'-acac)(gamma-acac)(DMS) results in decreased expression of BCL2 protein] (PMID 21420390)
- SB 203580 inhibits the reaction [Pt(O,O'-acac)(gamma-acac)(DMS) results in decreased expression of BCL2 protein] (PMID 21420390)
- 2-(2-amino-3-methoxyphenyl)-4H-1-benzopyran-4-one inhibits the reaction [Pt(O,O'-acac)(gamma-acac)(DMS) results in increased activity of CASP9 protein] (PMID 21420390)
- pyrazolanthrone inhibits the reaction [Pt(O,O'-acac)(gamma-acac)(DMS) results in increased activity of CASP9 protein] (PMID 21420390)
- SB 203580 inhibits the reaction [Pt(O,O'-acac)(gamma-acac)(DMS) results in increased activity of CASP9 protein] (PMID 21420390)
- 2-(2-amino-3-methoxyphenyl)-4H-1-benzopyran-4-one inhibits the reaction [Pt(O,O'-acac)(gamma-acac)(DMS) results in increased phosphorylation of MAPK1 protein] (PMID 21420390)
- [2-(2-amino-3-methoxyphenyl)-4H-1-benzopyran-4-one inhibits the reaction [Pt(O,O'-acac)(gamma-acac)(DMS) results in increased phosphorylation of MAPK1 protein]] which results in decreased susceptibility to Pt(O,O'-acac)(gamma-acac)(DMS) (PMID 21420390)
- [Pt(O,O'-acac)(gamma-acac)(DMS) results in increased activity of PRKCE protein] which results in increased phosphorylation of MAPK1 protein (PMID 21420390)
- 2-(4-morpholinyl)-8-phenyl-4H-1-benzopyran-4-one promotes the reaction [Pt(O,O'-acac)(gamma-acac)(DMS) results in increased phosphorylation of MAPK10 protein] (PMID 21420390)
- [Pt(O,O'-acac)(gamma-acac)(DMS) results in increased activity of PRKCD protein] which results in increased phosphorylation of MAPK10 protein (PMID 21420390)
- 2-(2-amino-3-methoxyphenyl)-4H-1-benzopyran-4-one inhibits the reaction [Pt(O,O'-acac)(gamma-acac)(DMS) results in increased phosphorylation of MAPK3 protein] (PMID 21420390)
- [2-(2-amino-3-methoxyphenyl)-4H-1-benzopyran-4-one inhibits the reaction [Pt(O,O'-acac)(gamma-acac)(DMS) results in increased phosphorylation of MAPK3 protein]] which results in decreased susceptibility to Pt(O,O'-acac)(gamma-acac)(DMS) (PMID 21420390)
- [Pt(O,O'-acac)(gamma-acac)(DMS) results in increased activity of PRKCE protein] which results in increased phosphorylation of MAPK3 protein (PMID 21420390)
- 2-(4-morpholinyl)-8-phenyl-4H-1-benzopyran-4-one promotes the reaction [Pt(O,O'-acac)(gamma-acac)(DMS) results in increased phosphorylation of MAPK8 protein] (PMID 21420390)
- [Pt(O,O'-acac)(gamma-acac)(DMS) results in increased activity of PRKCD protein] which results in increased phosphorylation of MAPK8 protein (PMID 21420390)
- diphenyleneiodonium inhibits the reaction [Pt(O,O'-acac)(gamma-acac)(DMS) affects the localization of PRKCD protein] (PMID 21420390)
- Pt(O,O'-acac)(gamma-acac)(DMS) affects the localization of and results in increased activity of PRKCD protein (PMID 21420390)
- [Pt(O,O'-acac)(gamma-acac)(DMS) results in increased abundance of Reactive Oxygen Species] which results in increased activity of PRKCD protein (PMID 21420390)
- diphenyleneiodonium inhibits the reaction [Pt(O,O'-acac)(gamma-acac)(DMS) affects the localization of PRKCE protein] (PMID 21420390)
- Pt(O,O'-acac)(gamma-acac)(DMS) affects the localization of and results in increased activity of PRKCE protein (PMID 21420390)
- [Pt(O,O'-acac)(gamma-acac)(DMS) results in increased abundance of Reactive Oxygen Species] which results in increased activity of PRKCE protein (PMID 21420390)
- [Pt(O,O'-acac)(gamma-acac)(DMS) results in increased activity of PRKCE protein] which affects the localization of RELA protein (PMID 21420390)
- Pt(O,O'-acac)(gamma-acac)(DMS) results in increased phosphorylation of and results in increased cleavage of PTK2 protein (PMID 21420390)
- 2-(2-amino-3-methoxyphenyl)-4H-1-benzopyran-4-one inhibits the reaction [Pt(O,O'-acac)(gamma-acac)(DMS) affects the localization of RELA protein] (PMID 21420390)
- [Pt(O,O'-acac)(gamma-acac)(DMS) results in increased abundance of Reactive Oxygen Species] which results in increased phosphorylation of SRC protein (PMID 21420390)
